MNXR148101: 1-Phosphatidyl-D-myo-inositol inositolphosphohydrolase

Reaction: 1D-myo-inositol 1-phosphate + 1,2-Diacyl-sn-glycerol = 1-Phosphatidyl-myo-inositol + H2O
Not balanced or not checked.
Compounds:
- 1D-myo-inositol 1-phosphate (MNXM1364687; chebi:58433), C6H11O9P, charge -2, SMILES O=P([O-])([O-])O[C@@H]1[C@H](O)[C@H](O)[C@@H](O)[C@H](O)[C@H]1O
- 1,2-Diacyl-sn-glycerol (MNXM738571; seedM:cpd11423), C5H6O5*2, charge 0, SMILES [*]C(=O)OCC(CO)OC([*])=O
- 1-Phosphatidyl-myo-inositol (MNXM730340; seedM:cpd11822)
- H2O (WATER; mnx:WATER), H2O, charge 0, SMILES [H]O[H]
EC numbers: 3.1.4.3 (phospholipase C); 4.6.1.13 (phosphatidylinositol diacylglycerol-lyase)

The same reaction in each source database:
- ModelSEED rxn06362 (1-Phosphatidyl-D-myo-inositol inositolphosphohydrolase; R03332): H2O + 1-Phosphatidyl-myo-inositol = H+ + Inositol 1-phosphate + 1,2-Diacyl-sn-glycerol
